Hydroxyprogesterones
Homo sapiens, Comparative Toxicogenomics Database, MeSH D006908

Interactions in context:
- CYP17A1 protein results in decreased acetylation of Hydroxyprogesterones (PMID 15562394)
